Cucurbitacin B-induced G2/M cell cycle arrest of conjunctival melanoma cells mediated by GRP78–FOXM1–KIF20A pathway
Cucurbitacin B-induced G2/M cell cycle arrest of conjunctival melanoma cells mediated by GRP78–FOXM1–KIF20A pathway. Jinlian Wei, et al. Acta Pharm Sin B. 2022 Oct;12(10):3861-3876. PMC9532536, GA1

Figure

Text mining of the figure suggests these Homo sapiens genes: A2M, IGHA2, APP, HSPA5, PLK1, FOXM1, KIF20A, B3GNT2, CCNB1, CDK1, WARS1
